cAMP factor
KEGG ortholog K11045
Symbol: cfa

Functional classification:
- KEGG Orthology (KO) > Brite Hierarchies > Protein families: signaling and cellular processes > Bacterial toxins
- Bacterial toxins > Type II toxins: Membrane damaging toxins > Pore-forming toxins, Other

References:
- Litwin CM and Johnson JM. Identification, cloning, and expression of the CAMP-like factor autotransporter gene (cfa) of Bartonella henselae. Infect Immun 73:4205-13 (2005) PMID:15972511
- Gase K et al. Identification, cloning, and expression of the CAMP factor gene (cfa) of group A streptococci. Infect Immun 67:4725-31 (1999) PMID:10456923
